ammonia:NAD+ oxidoreductase
KEGG reaction R00143
Also called: NADH:hydroxylamine oxidoreductase

[Equation]
Ammonia + NAD+ + H2O <=> Hydroxylamine + NADH + H+

[Compounds]
H2O (C00001, H2O)
NAD+ (C00003, C21H28N7O14P2)
NADH (C00004, C21H29N7O14P2)
Ammonia (C00014, NH3)
H+ (C00080, H)
Hydroxylamine (C00192, NH3O)

[Substrate-product pairs]
NAD+ / NADH (RC00001)
Ammonia / Hydroxylamine (RC02797)

[Pathways]
Nitrogen metabolism (map00910)
Metabolic pathways (map01100)

[Enzymes]
hydroxylamine reductase (NADH) (EC 1.7.1.10)
hydroxylamine reductase (EC 1.7.99.1)

[Orthologs]
hydroxylamine reductase (hcp, K05601): E. coli hcp
nitrite reductase (NO-forming) / hydroxylamine reductase (nirS, K15864)

[Comment]
not using NADH directly, but electron-transferring (ec 1.7.99.1, see R00284)

[Cross-references]
RHEA: 20584
